NCOR2-RXRA-VDR complex
Homo sapiens, CORUM

The RXRA-VDR heterodimer recruits NCOR1 and NCOR2 strictly in a VDR agonist-dependent manner. Binding of an agonist to VDR allows its partner receptor, RXRA, to bind the corepressors. The RXRA ligand has the opposite effect and induces corepressor release from the heterodimer.

Functions: nucleus; regulation of DNA-templated transcription; cellular response to retinoic acid; cellular response to vitamin D
Drugs: Using electrophoretic mobility shift experiments, it was shown that vitamin D3 increases formation and activity of the NCOR2-RXRA-VDR complex (PMID: 18362166). Using electrophoretic mobility shift experiments, it was shown that alitretinoin (9-cis-retinoic acid) increases dissociation of the NCOR2-RXRA-VDR complex (PMID: 18362166).
Cell line: HEK293 cells
Purification: protein complementation assay; electrophoretic mobility shift assay
Reference: PMID 18362166

Subunits (3):
- NCOR2 (nuclear receptor corepressor 2): Nuclear receptor corepressor 2
- RXRA (retinoid X receptor alpha): Retinoic acid receptor RXR-alpha
- VDR (vitamin D receptor): Vitamin D3 receptor
